Environmental Pollutants
Platichthys flesus, Comparative Toxicogenomics Database, MeSH D004785

Environmental Pollutants results in decreased expression of mRNA:
- ACTN1, ALDH2, ALDH3A1, APOB, AQP1, BLVRA, BPIFB4, C5ORF63, CALCA, CALM3, CANX, CASP3, CBLIF, CCL8, CD209, CD40, CMBL, CPB1, CYP1A, DDIT4L, DENR, DPYD, EEA1, EMILIN1, FAH, GCK, GFI1B, GLMP, GUF1, HHATL, HNRNPUL1, HP, HPRT1, HSP90B1, HTRA2, IDH2, IFI30, LEAP2, NCAN, NCF2, ND3, PLA2G1B, PRDX1, PSMB1, PSMB7, PTGES3, PTMA, RAN, RTN1, S100A14, SDC2, SEC11A, SEPHS2, SLC25A12, SLC2A2, SNX12, SYNCRIP, SYNRG, TRIM35, TRIP13, UGT1A1, USP14 (PMID 24534155)

Environmental Pollutants results in increased expression of mRNA:
- ADH6, ARG2, ATIC, CPN1, CYP24A1, CYTB, DIABLO, EGR1, EIF4BP3, G6PC1, GSTO1, GSTT1, HAMP, HBE1, ILDR1, INTS3, ITGB2, KL, MBIP, MED19, MIOX, MPP1, MRPL14, NAGK, NR1D1, NUPR1, PGRMC1, POLR1F, PPP1CC, PTRH2, RAB11A, RENBP, RPLP1, S100A1, SERPINB4, SLCO1C1, TDO2, TP53INP2, TUBA1A, UBE2Q2, UBE2V2, ZNF234, ZW10 (PMID 24534155)

Effects on cell and tissue processes:
- Environmental Pollutants results in increased cellular response to DNA damage stimulus, in Erythrocytes (PMID 24534155)
